ULK1/Atg13/Fip200
Type: complex
Organism: Homo sapiens
Identifier: SIGNOR-C100
Members: ATG13, ULK1, RB1CC1

Targets:
- ULK1/Atg13/Fip200 (complex) up-regulates Autophagy (phenotype) (indirect). PMID 23863160
- ULK1/Atg13/Fip200 (complex) up-regulates the activity of AMBRA1 by phosphorylation. PMID 20921139
- ULK1/Atg13/Fip200 (complex) down-regulates the activity of AMPK (complex) by phosphorylation. PMID 21460634
- ULK1/Atg13/Fip200 (complex) down-regulates the activity of mTORC1 (complex) by phosphorylation. PMID 23863160